Curated chemical-gene interactions, Comparative Toxicogenomics Database
Organism: Rattus norvegicus

The compound results in decreased expression of mRNA:
- Esr1, Esr2, Lif, Pgr, Ptgs2, Vegfa (PMID 22919047)

The compound results in increased expression of protein:
- Hmox1, Nqo1 (PMID 24975872)
- Xiap (PMID 16041641)

The compound results in decreased phosphorylation of protein:
- Eif4ebp1 (PMID 27762461)

The compound affects the localization of protein:
- Nfe2l2 (PMID 24975872)

Interactions in context:
- the compound inhibits the reaction [[Propylene Glycol co-treated with Tobacco Smoke Pollution] results in increased expression of ACTA2 protein] (PMID 18278451)
- the compound inhibits the reaction [Carbon Tetrachloride results in decreased expression of ALB protein] (PMID 23500774)
- the compound inhibits the reaction [Carbon Tetrachloride results in increased expression of ALB protein] (PMID 23146695)
- the compound inhibits the reaction [cadmium acetate results in increased expression of BAX mRNA] (PMID 27717697)
- the compound inhibits the reaction [cadmium acetate results in increased expression of BAX protein] (PMID 27717697)
- the compound inhibits the reaction [cadmium acetate results in decreased expression of BCL2 mRNA] (PMID 27717697)
- the compound inhibits the reaction [cadmium acetate results in decreased expression of BCL2 protein] (PMID 27717697)
- the compound inhibits the reaction [[Ethanol co-treated with Carbon Tetrachloride] results in increased expression of BCL2 mRNA] (PMID 16426832)
- the compound inhibits the reaction [cadmium acetate results in increased activity of CASP3 protein] (PMID 27717697)
- the compound inhibits the reaction [lead nitrate results in increased activity of CASP3 protein] (PMID 24505050)
- the compound results in decreased expression of and results in decreased activity of CASP3 protein (PMID 16041641)
- the compound inhibits the reaction [cadmium acetate results in increased activity of CAT protein] (PMID 34897960)
- the compound inhibits the reaction [Carbon Tetrachloride results in decreased expression of CAT protein] (PMID 24975872)
- the compound inhibits the reaction [lead nitrate results in decreased activity of CAT protein] (PMID 23315276)
- the compound inhibits the reaction [Carbon Tetrachloride results in increased expression of COL3A1 protein] (PMID 23500774)
- the compound inhibits the reaction [lead nitrate results in decreased expression of COX1 mRNA] (PMID 23315276)
- the compound inhibits the reaction [lead nitrate results in decreased expression of COX2 mRNA] (PMID 23315276)
- the compound inhibits the reaction [lead nitrate results in decreased expression of COX3 mRNA] (PMID 23315276)
- the compound inhibits the reaction [cadmium acetate results in decreased expression of CTSK protein] (PMID 34897960)
- the compound inhibits the reaction [cadmium acetate results in increased expression of CTSK mRNA] (PMID 34897960)
- the compound affects the reaction [Lead affects the expression of CYP7A1] (PMID 22001170)
- the compound inhibits the reaction [lead nitrate results in increased phosphorylation of EIF4EBP1 protein] (PMID 27762461)
- [1-Methyl-4-phenylpyridinium co-treated with the compound] results in decreased phosphorylation of FYN protein (PMID 32763437)
- FYN protein affects the reaction [[1-Methyl-4-phenylpyridinium co-treated with the compound] results in increased activity of NFE2L2 protein] (PMID 32763437)
- Lithium Chloride inhibits the reaction [[1-Methyl-4-phenylpyridinium co-treated with the compound] results in decreased phosphorylation of FYN protein] (PMID 32763437)
- [1-Methyl-4-phenylpyridinium co-treated with the compound] results in increased expression of GCLC mRNA (PMID 32763437)
- [1-Methyl-4-phenylpyridinium co-treated with the compound] results in increased expression of GCLC protein (PMID 32763437)
- the compound inhibits the reaction [[cadmium acetate results in increased abundance of Cadmium] which results in decreased expression of GPI mRNA] (PMID 33404196)
- [1-Methyl-4-phenylpyridinium co-treated with the compound] results in increased phosphorylation of GSK3B protein (PMID 32763437)
- the compound inhibits the reaction [Lead results in decreased activity of GSR protein] (PMID 22001170)
- the compound inhibits the reaction [[cadmium acetate results in increased abundance of Cadmium] which results in decreased expression of HK1 mRNA] (PMID 33404196)
- the compound affects the reaction [Lead affects the expression of HMGCR] (PMID 22001170)
- the compound inhibits the reaction [Carbon Tetrachloride results in decreased expression of HMOX1 protein] (PMID 24975872)
- the compound promotes the reaction [cadmium acetate results in decreased expression of LAMTOR1 protein] (PMID 34897960)
- the compound inhibits the reaction [[cadmium acetate results in increased abundance of Cadmium] which results in decreased expression of LDHA protein] (PMID 33404196)
- the compound affects the reaction [Lead affects the expression of LDLR] (PMID 22001170)
- the compound inhibits the reaction [cadmium acetate results in decreased expression of MAP1LC3B protein modified form] (PMID 34897960)
- the compound inhibits the reaction [Carbon Tetrachloride results in increased phosphorylation of MAPK1 protein] (PMID 24975872)
- the compound inhibits the reaction [Carbon Tetrachloride results in increased phosphorylation of MAPK3 protein] (PMID 24975872)
- the compound inhibits the reaction [Carbon Tetrachloride results in decreased expression of MMP2 mRNA] (PMID 23500774)
- the compound inhibits the reaction [lead nitrate results in increased phosphorylation of MTOR protein] (PMID 27762461)
- the compound inhibits the reaction [Glucose results in increased phosphorylation of and affects the localization of NCF1 protein] (PMID 19854265)
- the compound inhibits the reaction [Glucose results in increased phosphorylation of and affects the localization of NCF2 protein] (PMID 19854265)
- [1-Methyl-4-phenylpyridinium co-treated with the compound] results in increased activity of and affects the localization of NFE2L2 protein (PMID 32763437)
- Lithium Chloride inhibits the reaction [[1-Methyl-4-phenylpyridinium co-treated with the compound] results in increased activity of NFE2L2 protein] (PMID 32763437)
- the compound inhibits the reaction [Carbon Tetrachloride affects the localization of NFE2L2 protein] (PMID 24975872)
- the compound inhibits the reaction [Ethanol inhibits the reaction [Lipopolysaccharides results in increased activity of [NFKB1 protein binds to NFKB1 protein]]] (PMID 17887948)
- the compound inhibits the reaction [Ethanol results in decreased activity of [NFKB1 protein binds to NFKB1 protein]] (PMID 17887948)
- the compound inhibits the reaction [Ethanol results in increased activity of [RELA protein binds to NFKB1 protein]] (PMID 17887948)
- the compound inhibits the reaction [Carbon Tetrachloride results in increased expression of NOS2 mRNA] (PMID 23146695)
- the compound inhibits the reaction [Carbon Tetrachloride results in increased expression of NOS2 protein] (PMID 24975872)
- the compound inhibits the reaction [Carbon Tetrachloride results in decreased expression of NQO1 protein] (PMID 24975872)
- the compound inhibits the reaction [cadmium acetate results in increased cleavage of PARP1 protein] (PMID 27717697)
- the compound inhibits the reaction [[cadmium acetate results in increased abundance of Cadmium] which results in decreased expression of PFKP mRNA] (PMID 33404196)
- the compound inhibits the reaction [[cadmium acetate results in increased abundance of Cadmium] which results in decreased expression of PGAM1 mRNA] (PMID 33404196)
- the compound inhibits the reaction [Carbon Tetrachloride results in decreased expression of PPARG protein] (PMID 23500774)
- the compound inhibits the reaction [[cadmium acetate results in increased abundance of Cadmium] which results in decreased expression of PPARGC1A protein] (PMID 33404196)
- the compound inhibits the reaction [[Propylene Glycol co-treated with Tobacco Smoke Pollution] results in increased expression of PRKCA mRNA] (PMID 18278451)
- the compound inhibits the reaction [[Propylene Glycol co-treated with Tobacco Smoke Pollution] results in increased expression of PRKCA protein] (PMID 18278451)
- the compound inhibits the reaction [Glucose results in increased phosphorylation of and affects the localization of PRKCB protein] (PMID 19854265)
- the compound inhibits the reaction [Carbon Tetrachloride results in increased expression of PTGS2 protein] (PMID 24975872)
- the compound inhibits the reaction [Glucose results in increased phosphorylation of and affects the localization of RAC1 protein] (PMID 19854265)
- the compound inhibits the reaction [Carbon Tetrachloride affects the localization of RELA protein] (PMID 24975872)
- the compound inhibits the reaction [lead nitrate results in increased phosphorylation of RPS6KB1 protein] (PMID 27762461)
- the compound inhibits the reaction [cadmium acetate results in decreased expression of RUNX2 protein] (PMID 34897960)
- the compound inhibits the reaction [[cadmium acetate results in increased abundance of Cadmium] which results in decreased expression of SIRT1 protein] (PMID 33404196)
- the compound inhibits the reaction [cadmium acetate results in increased expression of SLC25A4 mRNA] (PMID 27717697)
- the compound inhibits the reaction [cadmium acetate results in increased expression of SLC25A4 protein] (PMID 27717697)
- the compound inhibits the reaction [cadmium acetate results in decreased expression of SLC25A5 mRNA] (PMID 27717697)
- the compound inhibits the reaction [cadmium acetate results in decreased expression of SLC25A5 protein] (PMID 27717697)
- the compound inhibits the reaction [[cadmium acetate results in increased abundance of Cadmium] which results in decreased expression of SLC2A1 protein] (PMID 33404196)
- the compound inhibits the reaction [[Cadmium Chloride results in increased abundance of Cadmium] which results in increased activity of SOD2 protein] (PMID 36527706)
- the compound inhibits the reaction [lead nitrate results in increased expression of SQSTM1 protein] (PMID 27762461)
- the compound promotes the reaction [cadmium acetate results in increased expression of SQSTM1 protein] (PMID 34897960)
- the compound inhibits the reaction [Carbon Tetrachloride results in increased expression of TGFB1 protein] (PMID 23146695)
- the compound inhibits the reaction [Carbon Tetrachloride results in increased expression of TIMP1 mRNA] (PMID 23500774)
- the compound inhibits the reaction [Carbon Tetrachloride results in increased expression of TNF protein] (PMID 23146695)
- the compound promotes the reaction [cadmium acetate results in increased expression of TNFRSF11B mRNA] (PMID 34897960)
- [cadmium acetate co-treated with the compound] results in increased expression of TNFSF11 mRNA (PMID 34897960)
- the compound inhibits the reaction [[cadmium acetate results in increased abundance of Cadmium] which results in increased expression of UCP2 protein] (PMID 33404196)

Effects on cell and tissue processes:
- the compound inhibits the reaction [Carbon Tetrachloride affects 4-hydroxyproline metabolic process], in Liver (PMID 23500774)
- the compound inhibits the reaction [cadmium acetate results in increased apoptotic process], in Kidney Tubules, Proximal, Cells, Cultured (PMID 27717697)
- the compound inhibits the reaction [Propylene Glycol promotes the reaction [Tobacco Smoke Pollution results in increased apoptotic process]], in Pulmonary Artery, Muscle Cells (PMID 18278451)
- the compound inhibits the reaction [Carbon Tetrachloride results in increased aspartate catabolic process], in Serum (PMID 23500774)
- the compound inhibits the reaction [cadmium acetate results in decreased ATP biosynthetic process], in Kidney Tubules, Proximal, Cells, Cultured (PMID 27717697)
- the compound inhibits the reaction [[[cadmium acetate results in increased abundance of Cadmium] which affects ATP metabolic process] which results in decreased abundance of Adenosine Triphosphate], in Testis (PMID 33404196)
- the compound inhibits the reaction [[[Cadmium Chloride results in increased abundance of Cadmium] which affects ATP metabolic process] which results in decreased abundance of Adenosine Triphosphate], in Fetus, Cerebral Cortex, Neurons, Cells, Cultured, Intracellular Space (PMID 36527706)
- the compound inhibits the reaction [[[Cadmium Chloride results in increased abundance of Cadmium] which affects ATP metabolic process] which results in decreased abundance of Adenosine Triphosphate], in PC12 Cells, Intracellular Space (PMID 36527706)
- the compound inhibits the reaction [lead nitrate results in increased autophagosome], in Kidney Tubules, Proximal, Cells, Cultured (PMID 27762461)
- the compound inhibits the reaction [cadmium acetate results in decreased cell redox homeostasis], in Leg, Bone and Bones (PMID 34897960)
- the compound inhibits the reaction [[cadmium acetate results in decreased cell redox homeostasis] which results in decreased abundance of Antioxidants], in Leg, Bone and Bones (PMID 34897960)
- the compound inhibits the reaction [Carbon Tetrachloride affects collagen metabolic process], in Liver (PMID 23500774)
- the compound inhibits the reaction [[[Cadmium Chloride results in increased abundance of Cadmium] which results in increased detection of oxidative stress] which results in increased abundance of Superoxides], in PC12 Cells, Mitochondria (PMID 36527706)
- the compound inhibits the reaction [[[Cadmium Chloride results in increased abundance of Cadmium] which results in increased detection of oxidative stress] which results in increased abundance of Superoxides], in Fetus, Cerebral Cortex, Neurons, Cells, Cultured, Mitochondria (PMID 36527706)
- the compound inhibits the reaction [Carbon Tetrachloride results in increased DNA metabolic process], in Kidney (PMID 24975872)
- the compound inhibits the reaction [[Carbon Tetrachloride results in increased DNA metabolic process] which results in increased abundance of 8-Hydroxy-2'-Deoxyguanosine], in Kidney (PMID 24975872)
- the compound inhibits the reaction [Carbon Tetrachloride affects extracellular matrix organization], in Liver (PMID 23500774)
- [the compound co-treated with 1-Methyl-4-phenylpyridinium] affects glutathione metabolic process, in PC12 Cells (PMID 32763437)
- [[the compound co-treated with 1-Methyl-4-phenylpyridinium] affects glutathione metabolic process] which affects the abundance of Glutathione, in PC12 Cells (PMID 32763437)
- the compound inhibits the reaction [Carbon Tetrachloride results in decreased glutathione metabolic process], in Kidney (PMID 24975872)
- the compound inhibits the reaction [[Carbon Tetrachloride results in decreased glutathione metabolic process] which results in decreased abundance of Glutathione], in Kidney (PMID 24975872)
- the compound inhibits the reaction [lead nitrate affects glutathione metabolic process], in Kidney Tubules, Proximal, Cells, Cultured (PMID 24505050)
- the compound inhibits the reaction [lead nitrate affects glutathione metabolic process], in Kidney (PMID 23315276)
- the compound inhibits the reaction [[lead nitrate affects glutathione metabolic process] which results in decreased abundance of Glutathione], in Kidney Tubules, Proximal, Cells, Cultured (PMID 24505050)
- the compound inhibits the reaction [[lead nitrate affects glutathione metabolic process] which results in decreased abundance of Glutathione], in Kidney (PMID 23315276)
- the compound inhibits the reaction [[[cadmium acetate results in increased abundance of Cadmium] which affects lactate metabolic process] which results in decreased abundance of Lactic Acid], in Testis (PMID 33404196)
- the compound inhibits the reaction [Carbon Tetrachloride results in increased L-alanine catabolic process, by transamination], in Serum (PMID 23500774)
- the compound inhibits the reaction [[1-Methyl-4-phenylpyridinium affects lipid catabolic process] which results in increased abundance of Lipid Peroxides], in PC12 Cells (PMID 32763437)
- the compound inhibits the reaction [[[cadmium acetate results in increased abundance of Cadmium] which affects lipid catabolic process] which results in increased abundance of Malondialdehyde], in Testis (PMID 33404196)
- the compound inhibits the reaction [cadmium acetate results in increased lipid catabolic process], in Kidney Tubules, Proximal, Cells, Cultured (PMID 27717697)
- the compound inhibits the reaction [cadmium acetate results in increased lipid oxidation], in Leg, Bone and Bones (PMID 34897960)
- the compound inhibits the reaction [[cadmium acetate results in increased lipid oxidation] which results in increased abundance of Malondialdehyde], in Leg, Bone and Bones (PMID 34897960)
- the compound inhibits the reaction [Carbon Tetrachloride results in increased lipid oxidation], in Kidney (PMID 24975872)
- the compound inhibits the reaction [[Carbon Tetrachloride results in increased lipid oxidation] which results in increased abundance of Thiobarbituric Acid Reactive Substances], in Kidney (PMID 24975872)
- the compound inhibits the reaction [lead nitrate results in increased lipid oxidation], in Kidney Tubules, Proximal, Cells, Cultured (PMID 24505050)
- the compound inhibits the reaction [lead nitrate results in increased lipid oxidation], in Kidney (PMID 23315276)
- the compound inhibits the reaction [[lead nitrate results in increased lipid oxidation] which results in increased abundance of Malondialdehyde], in Kidney Tubules, Proximal, Cells, Cultured (PMID 24505050)
- the compound inhibits the reaction [[lead nitrate results in increased lipid oxidation] which results in increased abundance of Malondialdehyde], in Kidney (PMID 23315276)
- the compound inhibits the reaction [[[Cadmium Chloride results in increased abundance of Cadmium] which affects regulation of mitochondrial membrane potential] which results in increased membrane depolarization], in PC12 Cells, Mitochondria (PMID 36527706)
- the compound inhibits the reaction [[[Cadmium Chloride results in increased abundance of Cadmium] which affects regulation of mitochondrial membrane potential] which results in increased mitochondrial depolarization], in Fetus, Cerebral Cortex, Neurons, Cells, Cultured, Mitochondria (PMID 36527706)
- the compound inhibits the reaction [cadmium acetate results in decreased mitochondrion organization], in Kidney Tubules, Proximal, Cells, Cultured (PMID 27717697)
- the compound inhibits the reaction [cadmium acetate results in increased negative regulation of glutathione peroxidase activity], in Leg, Bone and Bones (PMID 34897960)
- the compound affects negative regulation of phosphatidylinositol 3-kinase signaling, in Liver (PMID 23500774)
- the compound affects negative regulation of protein kinase B signaling, in Liver (PMID 23500774)
- the compound inhibits the reaction [cadmium acetate results in increased negative regulation of superoxide dismutase activity], in Leg, Bone and Bones (PMID 34897960)
- the compound inhibits the reaction [lead nitrate results in increased positive regulation of apoptotic process], in Kidney Tubules, Proximal, Cells, Cultured (PMID 24505050)
- the compound inhibits the reaction [Carbon Tetrachloride results in increased positive regulation of ERK1 and ERK2 cascade], in Kidney (PMID 24975872)
- the compound inhibits the reaction [Carbon Tetrachloride results in decreased positive regulation of glutathione peroxidase activity], in Kidney (PMID 24975872)
- the compound inhibits the reaction [lead nitrate results in decreased positive regulation of glutathione peroxidase activity], in Kidney Tubules, Proximal, Cells, Cultured (PMID 24505050)
- the compound inhibits the reaction [lead nitrate results in decreased positive regulation of glutathione peroxidase activity], in Kidney (PMID 23315276)
- the compound inhibits the reaction [lead nitrate results in decreased positive regulation of mitochondrial membrane potential], in Kidney Tubules, Proximal, Cells, Cultured (PMID 24505050)
- the compound inhibits the reaction [Carbon Tetrachloride results in increased positive regulation of NF-kappaB transcription factor activity], in Kidney (PMID 24975872)
- the compound inhibits the reaction [Carbon Tetrachloride results in increased positive regulation of reactive oxygen species biosynthetic process], in Kidney (PMID 24975872)
- the compound inhibits the reaction [lead nitrate results in increased positive regulation of reactive oxygen species biosynthetic process], in Kidney Tubules, Proximal, Cells, Cultured (PMID 24505050)
- the compound inhibits the reaction [Carbon Tetrachloride results in decreased positive regulation of superoxide dismutase activity], in Kidney (PMID 24975872)
- the compound inhibits the reaction [lead nitrate results in decreased positive regulation of superoxide dismutase activity], in Kidney (PMID 23315276)
- [1-Methyl-4-phenylpyridinium co-treated with the compound] affects protein import into nucleus, in PC12 Cells (PMID 32763437)
- [[1-Methyl-4-phenylpyridinium co-treated with the compound] affects protein import into nucleus] which results in increased import of NFE2L2 protein, in PC12 Cells (PMID 32763437)
- the compound inhibits the reaction [[[cadmium acetate results in increased abundance of Cadmium] which affects pyruvate metabolic process] which results in decreased abundance of Pyruvic Acid], in Testis (PMID 33404196)
- the compound inhibits the reaction [cadmium acetate results in increased reactive oxygen species biosynthetic process], in Kidney Tubules, Proximal, Cells, Cultured (PMID 27717697)
- the compound inhibits the reaction [[Glucose results in increased reactive oxygen species biosynthetic process] which results in increased abundance of Reactive Oxygen Species], in Aorta, Thoracic, Myocytes, Smooth Muscle, Cells, Cultured (PMID 19854265)
- FYN protein affects the reaction [the compound inhibits the reaction [[1-Methyl-4-phenylpyridinium affects reactive oxygen species metabolic process] which results in increased abundance of Reactive Oxygen Species]], in PC12 Cells, Intracellular Space (PMID 32763437)
- Lithium Chloride inhibits the reaction [the compound inhibits the reaction [[1-Methyl-4-phenylpyridinium affects reactive oxygen species metabolic process] which results in increased abundance of Reactive Oxygen Species]], in PC12 Cells, Intracellular Space (PMID 32763437)
- NFE2L2 protein affects the reaction [the compound inhibits the reaction [[1-Methyl-4-phenylpyridinium affects reactive oxygen species metabolic process] which results in increased abundance of Reactive Oxygen Species]], in PC12 Cells, Intracellular Space (PMID 32763437)
- the compound inhibits the reaction [[1-Methyl-4-phenylpyridinium affects reactive oxygen species metabolic process] which results in increased abundance of Reactive Oxygen Species], in PC12 Cells, Intracellular Space (PMID 32763437)
- the compound inhibits the reaction [cadmium acetate affects regulation of mitochondrial membrane potential], in Kidney Tubules, Proximal, Cells, Cultured (PMID 27717697)
- the compound inhibits the reaction [Carbon Tetrachloride affects regulation of phosphatidylinositol 3-kinase activity], in Liver (PMID 23500774)
- the compound inhibits the reaction [Carbon Tetrachloride affects response to toxic substance], in Liver (PMID 23500774)
- the compound inhibits the reaction [[cadmium acetate results in increased abundance of Cadmium] which results in decreased superoxide dismutase activity], in Testis (PMID 33404196)
- the compound inhibits the reaction [Glucose results in increased superoxide-generating NADPH oxidase activity], in Aorta, Thoracic, Myocytes, Smooth Muscle, Cells, Cultured (PMID 19854265)
- the compound inhibits the reaction [[[cadmium acetate results in increased abundance of Cadmium] which affects testosterone biosynthetic process] which results in decreased abundance of Testosterone], in Serum (PMID 33404196)
- the compound inhibits the reaction [Glucose results in increased vascular associated smooth muscle cell proliferation], in Aorta, Thoracic, Myocytes, Smooth Muscle, Cells, Cultured (PMID 19854265)

Compound: puerarin (MeSH C033607)
